GENETIC CONTROL OF CANDIDA ALBICANS BIOFILM DEVELOPMENT
GENETIC CONTROL OF CANDIDA ALBICANS BIOFILM DEVELOPMENT. Jonathan S. Finkel, et al. Nat Rev Microbiol. ;9(2):109-118. PMC3891587, Figure 2

In the adherence step, yeast-form cells adhere to the substrate. In the initiation step, the cells propagate to form microcolonies and germ tubes form to yield hyphae. In the maturation step, the biofilm biomass expands, the extracellular matrix accumulates and drug resistance increases. In the dispersal step, yeast-form cells are released to colonize the surrounding environment. The upper half of the diagram depicts several known pathway relationships. The bottom half includes additional genes that function in a specific step, but may not be connected to a known pathway. For simplicity, some known pathway relationships have been omitted. A few genes are presented more than once if they have roles in more then one step of biofilm formation. Arrows represent positive relationships; T-shaped bars represent negative relationships. A “+” indicates that the upstream gene/signal stimulates expression of the downstream target; a “−” indicates that the upstream gene/signal inhibits expression of the downstream target. Dashed lines indicate repression by an indirect mechanism.

Text mining of the figure suggests these Homo sapiens genes: CSH1, ACE2, ADH5, ALS3, AIS3, ECE1, PES1, NRG1, NUP85
